L19_leader regulon
Clostridium botulinum A str. ATCC 3502, RegPrecise 3

Biological process: Ribosome biogenesis
Regulator family: RF00556
Regulog: L19_leader - Clostridiaceae
Regulator type: RNA regulatory element
Size: 1 genes in 1 operons
Method: comparative genomics reconstruction; positions are relative to the first gene's start codon

Regulated operons:
Operon rplS
  Element: ACGGGCGGTCCTCTG... at -78 (score 21.9)
  rplS (CBO2444): LSU ribosomal protein L19p
